Flavodoxins-Semiquinones (cpd27073) in ModelSEED biochemistry

formula C17H20N4O9P, charge -2; SMILES Cc1cc2c(cc1C)N(C[C@H](O)[C@H](O)[C@H](O)COP(=O)([O-])[O-])c1[nH]c(=O)[nH]c(=O)c1[N]2; InChIKey QRMADBXCFSIJKL-SCRDCRAPSA-L

Synonyms: FMNH; FMNH(.); a flavodoxin semiquinone; flavin mononucleotide semiquinone

MetaCyc FMNH, Flavodoxins-Semiquinones; ChEBI 140311

Formed in:
- S-Adenosyl-L-methionine + Formate-acetyltransferase-glycine + Reduced-flavodoxins <=> L-Methionine + H+ + 5'-Deoxyadenosine + Flavodoxins-Semiquinones + Formate-acetyltrans-glycine-radical (rxn27281, EC 1.97.1.4)
- 2 H2O + 2 ATP + Inactive-lactyl-Coa-dehydratases + Reduced-flavodoxins <=> 2 ADP + 2 Phosphate + 3 H+ + Flavodoxins-Semiquinones + Lact-Coa (rxn42080, EC 5.6.1.k)
- S-Adenosyl-L-methionine + Reduced-flavodoxins + Ribonuc-tri-P-reductases-inactive <=> L-Methionine + H+ + 5'-Deoxyadenosine + Flavodoxins-Semiquinones + Ribonuc-tri-P-reductases-active (rxn46613)
- 2 NAD + ETR-Quinols + 2 Reduced-flavodoxins <=> 2 NADH + 2 H+ + ETR-Quinones + 2 Flavodoxins-Semiquinones (rxn57613)